Drug: Rifamycin sodium (USAN)
KEGG drug D08480
Also called: Rifamycin SV sodium salt; Aemcolo (TN); Otofa (TN); Rifocina (TN)

Properties:
* Formula: C37H47NO12. Na
* Exact mass: 720.2996
* Mol weight: 720.76

Efficacy:
* Antibacterial (tuberculostatic)

Class:
* Antibacterial
* DG01966  Antitubercular
* DG01598  Rifamycin antibiotic

Classification:
* Anatomical Therapeutic Chemical (ATC) classification > A ALIMENTARY TRACT AND METABOLISM > A07 ANTIDIARRHEALS, INTESTINAL ANTIINFLAMMATORY/ANTIINFECTIVE AGENTS > A07A INTESTINAL ANTIINFECTIVES > A07AA Antibiotics > A07AA13 Rifamycin
* Anatomical Therapeutic Chemical (ATC) classification > D DERMATOLOGICALS > D06 ANTIBIOTICS AND CHEMOTHERAPEUTICS FOR DERMATOLOGICAL USE > D06A ANTIBIOTICS FOR TOPICAL USE > D06AX Other antibiotics for topical use > D06AX15 Rifamycin
* Anatomical Therapeutic Chemical (ATC) classification > J ANTIINFECTIVES FOR SYSTEMIC USE > J04 ANTIMYCOBACTERIALS > J04A DRUGS FOR TREATMENT OF TUBERCULOSIS > J04AB Antibiotics > J04AB03 Rifamycin
* Anatomical Therapeutic Chemical (ATC) classification > S SENSORY ORGANS > S01 OPHTHALMOLOGICALS > S01A ANTIINFECTIVES > S01AA Antibiotics > S01AA16 Rifamycin
* Anatomical Therapeutic Chemical (ATC) classification > S SENSORY ORGANS > S02 OTOLOGICALS > S02A ANTIINFECTIVES > S02AA Antiinfectives > S02AA12 Rifamycin
* USP drug classification > Gastrointestinal Agents > Anti-diarrheal Agents > Rifamycin
* Drug groups > Antibacterial > DG01966  Antitubercular > DG01598  Rifamycin antibiotic > DG00640  Rifamycin
* Antimicrobials > Antibacterials > Nucleic acid synthesis inhibitor > Rifamycin
* New drug approvals in the USA [br08319.html] > New molecular entities and new therapeutic biological products
* New drug approvals in the USA, Europe and Japan [br08328.html] > Approval dates by FDA, EMA and PMDA

Comment:
* Rifamycin derivative
* Treatment of traveler's diarrhea
* ATC code: A07AA13 D06AX15 J04AB03 S01AA16 S02AA12
* Chemical structure group: DG00640

Cross-references:
* CAS: 14897-39-3
* PubChem: 96025166
* LigandBox: D08480
